Relations of Homo sapiens (24S)-7alpha,24-dihydroxycholesterol in Recon X, through Pathway Commons
The pairs below are inferred automatically from reactions and complexes. Any citations are for those, not for the pair itself.

(24S)-7alpha,24-dihydroxycholesterol is produced from (24S)-24-hydroxycholesterol [PMID 10748047].